Caption: Use of spray drying for the production of LPP: (A) Scheme of the spray drying approach to obtain LPP formulations, and (B) image of LPP particles containing meloxicam. SEM figure adapted from with permissions.
Paper: A Pathway From Porous Particle Technology Toward Tailoring Aerogels for Pulmonary Drug Administration. Thoa Duong, et al. Front Bioeng Biotechnol. 2021;9:671381. PMC8129550, F3
Pathway figure: Pathway From Porous Particle Technology Toward Tailoring Aerogels for Pulmonary Drug Administration
